A biochemical reaction

[Equation]
Acyl-CoA + Sphingosine <=> CoA + N-Acylsphingosine

[Compounds]
* CoA (C00010, C21H36N7O16P3S)
* Acyl-CoA (C00040, C22H35N7O17P3SR)
* N-Acylsphingosine (C00195, C19H36NO3R)
* Sphingosine (C00319, C18H37NO2)

[Substrate-product pairs]
* CoA / Acyl-CoA (RC00004)
* N-Acylsphingosine / Sphingosine (RC00064)

[Pathways]
* Sphingolipid metabolism (map00600)
* Metabolic pathways (map01100)

The reaction described above: acyl-CoA:sphingosine N-acyltransferase
KEGG reaction R01496

[Enzymes]
* sphingosine N-acyltransferase (EC 2.3.1.24)
* sphingoid base N-palmitoyltransferase (EC 2.3.1.291)
* very-long-chain ceramide synthase (EC 2.3.1.297)
* ultra-long-chain ceramide synthase (EC 2.3.1.298)
* sphingoid base N-stearoyltransferase (EC 2.3.1.299)

[Orthologs]
* sphingoid base N-stearoyltransferase (CERS1, LASS1, K04710): human CERS1, CERS3, CERS6, CERS2, CERS4, CERS5
* sphingoid base N-palmitoyltransferase (CERS5_6, LASS5_6, K23727): human CERS6, CERS5
* very-long-chain ceramide synthase (CERS2_4, LASS2_4, K24621): human CERS2, CERS4
* very-long-chain ceramide synthase / ultra-long-chain ceramide synthase (CERS3, LASS3, K24622): human CERS3
* very-long-chain ceramide synthase (LOH1_3, K28194): Arabidopsis LAG13, AT1G26200, LAG1
* ceramide synthase (LOH2, K28195): Arabidopsis LOH2

[Cross-references]
* RHEA: 23771 34734
